Organism: Buchnera aphidicola subsp. Schizaphis graminum (strain Sg)

Member: Enoyl-[acyl-carrier-protein] reductase [NADH] FabI, gene fabI (BUsg_255), UniProt Q8K9Q6, EC 1.3.1.9
  a 2,3-saturated acyl-[ACP] + NAD(+) = a (2E)-enoyl-[ACP] + NADH + H(+) [RHEA:10240]
  Function: Catalyzes the reduction of a carbon-carbon double bond in an enoyl moiety that is covalently linked to an acyl carrier protein (ACP). Involved in the elongation cycle of fatty acid which are used in the lipid metabolism and in the biotin biosynthesis (By similarity).

Sub-pathway: 7,8-diaminononanoate from 8-amino-7-oxononanoate (SAM route)
Step 1 of 1: Adenosylmethionine-8-amino-7-oxononanoate aminotransferase, gene bioA (BUsg_281), UniProt Q8K9P0, EC 2.6.1.62
  (8S)-8-amino-7-oxononanoate + S-adenosyl-L-methionine = S-adenosyl-4-methylsulfanyl-2-oxobutanoate + (7R,8S)-7,8-diammoniononanoate [RHEA:16861]
  Cofactors: pyridoxal 5'-phosphate
  Location: Cytoplasm
  Function: Catalyzes the transfer of the alpha-amino group from S-adenosyl-L-methionine (SAM) to 7-keto-8-aminopelargonic acid (KAPA) to form 7,8-diaminopelargonic acid (DAPA). It is the only aminotransferase known to utilize SAM as an amino donor.
  Evidence for the pathway: by sequence model

Sub-pathway: biotin from 7,8-diaminononanoate
Step 2 of 2: Biotin synthase, gene bioB (BUsg_280), UniProt Q8K9P1, EC 2.8.1.6
  (4R,5S)-dethiobiotin + (sulfur carrier)-SH + 2 reduced [2Fe-2S]-[ferredoxin] + 2 S-adenosyl-L-methionine = (sulfur carrier)-H + biotin + 2 5'-deoxyadenosine + 2 L-methionine + 2 oxidized [2Fe-2S]-[ferredoxin] [RHEA:22060]
  Cofactors: [4Fe-4S] cluster, [2Fe-2S] cluster
  Function: Catalyzes the conversion of dethiobiotin (DTB) to biotin by the insertion of a sulfur atom into dethiobiotin via a radical-based mechanism.
  Evidence for the pathway: by sequence model

Pathway: biotin biosynthesis (cofactor biosynthesis) in Buchnera aphidicola subsp. Schizaphis graminum (strain Sg).
